Causal activity model. Organism: Homo sapiens.

1. protein-lysine-acetyltransferase activity, enabled by KAT2B [PMID 11779500]
   occurs in: chromatin [PMID 11779500]
   part of: positive regulation of transcription initiation by RNA polymerase II (part of DNA damage response, signal transduction by p53 class mediator) [PMID 11779500]
   directly positively regulates (+) step 7 (TP53 DNA-binding transcription factor activity) [PMID 11779500, PMID 9891054]
   indirectly positively regulates (+) step 9 (CDKN1A cyclin-dependent protein serine/threonine kinase inhibitor activity) [PMID 22713239]

2. protein-lysine-acetyltransferase activity, enabled by EP300 [PMID 12724314]
   input: TP53 [PMID 12724314]
   part of: positive regulation of transcription initiation by RNA polymerase II (part of DNA damage response, signal transduction by p53 class mediator) [PMID 12724314]
   directly positively regulates (+) step 7 (TP53 DNA-binding transcription factor activity) [PMID 9288740, PMID 9744860, PMID 9891054]

3. deubiquitinase activity, enabled by USP22 (part of SAGA complex) [PMID 21779003]
   occurs in: nucleus [PMID 21779003]
   part of: negative regulation of transcription initiation by RNA polymerase II [PMID 21779003]
   directly positively regulates (+) step 4 (FUBP1 DNA-binding transcription factor activity, RNA polymerase II-specific) [PMID 21779003]

4. DNA-binding transcription factor activity, RNA polymerase II-specific, enabled by FUBP1 [PMID 21779003]
   occurs in: chromatin [PMID 21779003]
   part of: negative regulation of transcription initiation by RNA polymerase II [PMID 21779003]
   indirectly negatively regulates (-) step 9 (CDKN1A cyclin-dependent protein serine/threonine kinase inhibitor activity) [PMID 19637194, PMID 21779003]

5. DNA-binding transcription factor activity, enabled by ZBTB5 [PMID 19491398]
   part of: negative regulation of transcription initiation by RNA polymerase II [PMID 19491398]
   directly positively regulates (+) step 6 (HDAC1 histone deacetylase activity) [PMID 7796420]

6. histone deacetylase activity, enabled by HDAC1 [PMID 19491398]
   part of: negative regulation of transcription initiation by RNA polymerase II [PMID 19491398]
   directly negatively regulates (-) step 7 (TP53 DNA-binding transcription factor activity) [PMID 21148320]
   indirectly negatively regulates (-) step 9 (CDKN1A cyclin-dependent protein serine/threonine kinase inhibitor activity) [PMID 33051058]

7. DNA-binding transcription factor activity, enabled by TP53 [PMID 11779500]
   part of: positive regulation of transcription initiation by RNA polymerase II (part of DNA damage response, signal transduction by p53 class mediator) [PMID 11779500]
   directly positively regulates (+) step 8 (EP300 histone acetyltransferase activity) [PMID 7796420]

8. histone acetyltransferase activity, enabled by EP300 [PMID 23870121]
   part of: positive regulation of transcription initiation by RNA polymerase II (part of DNA damage response, signal transduction by p53 class mediator) [PMID 23870121]
   indirectly positively regulates (+) step 9 (CDKN1A cyclin-dependent protein serine/threonine kinase inhibitor activity) [PMID 7796420]

9. cyclin-dependent protein serine/threonine kinase inhibitor activity, enabled by CDKN1A [PMID 19170105]
   part of: DNA damage checkpoint signaling (part of DNA damage response, signal transduction by p53 class mediator) [PMID 19170105]

Gene products: CDKN1A, EP300, FUBP1, HDAC1, KAT2B, TP53, USP22, ZBTB5

Model: CDKN1A/WAF1/CIP1/p21 induction via PCAF-SAGA